MNXR194584: reaction in the MetaNetX namespace

Reaction: IC-asc-C9-CoA + H(+) + AMP = IC-asc-C9-AMP + CoA
Mass and charge balanced.
Compounds:
- IC-asc-C9-CoA (MNXM1128540; chebi:166973), C45H63N8O22P3S, charge -4, SMILES C[C@H](CCCCCCC(=O)SCCNC(=O)CCNC(=O)[C@H](O)C(C)(C)COP(=O)([O-])OP(=O)([O-])OC[C@H]1O[C@@H](N2C=NC3=C2N=CN=C3N)[C@H](O)[C@@H]1OP(=O)([O-])[O-])O[C@@H]1O[C@@H](C)[C@H](OC(=O)C2=CNC3=C2C=CC=C3)C[C@H]1O
- H(+) (MNXM1; mnx:PROTON), H, charge 1, SMILES [H+]
- AMP (MNXM728294; chebi:456215), C10H12N5O7P, charge -2, SMILES NC1=NC=NC2=C1N=CN2[C@@H]1O[C@H](COP(=O)([O-])[O-])[C@@H](O)[C@H]1O
- IC-asc-C9-AMP (MNXM1128547; chebi:166983), C34H44N6O13P, charge -1, SMILES C[C@H](CCCCCCC(=O)OP(=O)([O-])OC[C@H]1O[C@@H](N2C=NC3=C2N=CN=C3N)[C@H](O)[C@@H]1O)O[C@@H]1O[C@@H](C)[C@H](OC(=O)C2=CNC3=C2C=CC=C3)C[C@H]1O
- CoA (MNXM727276; chebi:57287), C21H32N7O16P3S, charge -4, SMILES CC(C)(COP(=O)([O-])OP(=O)([O-])OC[C@H]1O[C@@H](N2C=NC3=C2N=CN=C3N)[C@H](O)[C@@H]1OP(=O)([O-])[O-])[C@@H](O)C(=O)NCCC(=O)NCCS

The same reaction in each source database:
- Rhea 66248: IC-asc-C9-AMP + CoA = IC-asc-C9-CoA + AMP + H(+)
